Pathway figure: Regulation of NFKB by Ubiquitination
Paper: Regulation of NF-κB by Ubiquitination. Jueqi Chen, et al. Curr Opin Immunol. ;25(1):4-12. PMC3594545, F2
Possible Homo sapiens genes, matched automatically to the figure's text: TRIM25, MAVS, TBK1, TANK, IRF3

Caption: After infection by RNA viruses, viral RNA binds to RIG-I and induces a conformational change that exposes the N-terminus of RIG-I which binds to unanchored K63 polyubiquitin chains synthesized by TRIM25 and Riplet. RIG-I then interacts with and activates the mitochondrial membrane protein MAVS, which activates IKK and TBK1 in the cytoplasm. These kinases then activate NF-κB and IRF3, leading to the production of type-I interferons.
